EC 1.14.13.9: kynurenine 3-monooxygenase (BRENDA) (part 4 of 7)
Inhibitors (-) in Rattus norvegicus: (S)-9-(4-aminopiperazine-1-yl)-8-fluoro-3-methyl-6-oxo-2,3,5,6-tetrahydro-4H-1-oxa-3a-azaphenalene-5-carboxylic acid (does not affect KMO activity significantly, 1 mM inhibits by 17%) [Amori 2009]; Ro 61-8048 [Smith 2016]; (6-chloro-5,7-dimethyl-3-oxo-2,3-dihydro-4H-1,4-benzoxazin-4-yl)acetic acid (KMO-inhibitor 1) [Zhang 2021]; 3,4-dimethoxy-N-[4-(3-nitrophenyl)-1,3-thiazol-2-yl]benzene-1-sulfonamide (Ro 61-8048) [Zhang 2021]; ethyl (6-chloro-5,7-dimethyl-3-oxo-2,3-dihydro-4H-1,4-benzoxazin-4-yl)acetate (KMO-inhibitor 1b, in the ligand structure, the carboxylate group of the inhibitor sits close to residues R83/Y97/N368 in the KMO active site. Several interactions between ligand and protein have been identified) [Zhang 2021]; KMO inhibitors with brain permeability would be predicted to be more efficacious for treating neurodegenerative diseases than peripheral treatment, as inhibition of KMO in the CNS leads to increased neuroprotective KYNA levels as well as decreased levels of neurotoxic metabolites. Virtual screening combined with a prodrug strategy are used to develop brain-permeable KMO inhibitors. Prodrugs are considered as one of the most promising technologies for lead compound optimisation to cross the blood-brain barrier. For KMO inhibitors, one of the main challenges to cross the blood-brain barrier is the acidic centre, which mimics the binding of the carboxyl group of L-KYN [Zhang 2021]; 2-(benzyloxy)-5-[5-(4-chloro-3-fluorophenyl)-4-methyl-1H-pyrazol-1-yl]benzoic acid (R380, a residue from the enzyme's C-terminal region, forms hydrogen bonds with the carboxylic acid moiety of the inhibitor, residues R85, Y99 and Y398 also form bonds to 2-(benzyloxy)-5-[5-(4-chloro-3-fluorophenyl)-4-methyl-1H-pyrazol-1-yl]benzoic acid) [Mimasu 2021]; 3-(4-methyl-5-phenyl-1H-pyrazol-1-yl)benzoic acid [Mimasu 2021]; 3-[5-(4-chloro-3-fluorophenyl)-4-methyl-1H-pyrazol-1-yl]benzoic acid [Mimasu 2021]; 4-chloro-2-([5-chloro-2-(5-methoxy-1,3-dihydro-2H-isoindol-2-yl)-1,3-thiazole-4-carbonyl](methyl)amino)-5-fluorobenzoic acid (ligand-binding structure, overview) [Mimasu 2021]; 6-[3-(4-chloro-3-fluorophenyl)pyridin-2-yl]-1-methylquinazoline-2,4(1H,3H)-dione [Mimasu 2021]; determinations of inhibition with the purified enzyme and a cell-based assay, docking studies of KMO representative inhibitors, inhibition mechanism, overview [Mimasu 2021]
Ki in Rattus norvegicus: 0.0000048 mM for 3,4-dimethoxy-N-[4-(3-nitrophenyl)thiazol-2-yl]benzenesulfonamide (competitive inhibitor) [Rover 1997]; 0.000095 mM for (R,S)-2-amino-oxo-4-(3'-4'-dichlorophenyl)butanoic acid (competitive inhibitor) [Rover 1997]; 0.19 mM for pyridoxal 5'-phosphate [Breton 2000]; 1 mM for pyridoxal [Breton 2000]
IC50 in Rattus norvegicus: 0.0000017 mM for 4-chloro-2-([5-chloro-2-(5-methoxy-1,3-dihydro-2H-isoindol-2-yl)-1,3-thiazole-4-carbonyl](methyl)amino)-5-fluorobenzoic acid (pH 7.9, 37°C) [Mimasu 2021]; 0.000009 mM for 2-(benzyloxy)-5-[5-(4-chloro-3-fluorophenyl)-4-methyl-1H-pyrazol-1-yl]benzoic acid (pH 7.9, 37°C) [Mimasu 2021]; 0.00013 mM for 6-[3-(4-chloro-3-fluorophenyl)pyridin-2-yl]-1-methylquinazoline-2,4(1H,3H)-dione (pH 7.9, 37°C) [Mimasu 2021]; 0.00015 mM for 3-[5-(4-chloro-3-fluorophenyl)-4-methyl-1H-pyrazol-1-yl]benzoic acid (pH 7.9, 37°C) [Mimasu 2021]; 0.00057 mM for 3-(4-methyl-5-phenyl-1H-pyrazol-1-yl)benzoic acid (pH 7.9, 37°C) [Mimasu 2021]
KM in Rattus norvegicus: 0.0003 mM for FAD [Okamoto 1967]; 0.023 mM for NADPH [Saito 1957]; 0.025 mM for kynurenine [Saito 1957]; 0.00012 mM for FAD [Nisimoto 1977]
Specific activity in Rattus norvegicus: 20000000 cpm per micromole [Okamoto 1967]; 47 µmol/min/mg (native) [Okamoto 1967]; specific activities of apoenzyme and holoenzyme with different electron acceptors [Nisimoto 1977]; 0.139 µmol/min/mg [Nisimoto 1975]; 0.073 µmol/min/mg [Nishimoto 1979]; 0.028 µmol/min/mg (NADPH oxidase activity) [Breton 2000]; 2 µmol/min/mg (fusion protein with glutathione-S-transferase) [Breton 2000]; specific activity in organs of rats with experimental allergic encephalopathy [Chiarugi 2001]; 0.0022 µmol/min/mg (liver) [Allegri 2003]; 0.0025 µmol/min/mg (kidney) [Allegri 2003]; 0.000012 µmol/min/mg (liver of 2-3 months-old rats) [Comai 2005]
Function in Rattus norvegicus: metabolism (the enzyme is very important in kynurenine pathway because it catalyzes the decisive step in production of metabolites as quinolinic acid) [Gonzalez Esquivel 2017]; malfunction (kynurenine-3-monooxygenase (KMO) is an important therapeutic target for several brain disorders. Potent inhibitors of KMO within different disease models show great therapeutic potential, especially in models of neurodegenerative disease. The inhibition of KMO reduces the production of downstream toxic kynurenine pathway metabolites and shifts the flux to the formation of the neuroprotectant kynurenic acid) [Zhang 2021]; metabolism (KMO is an important enzyme in the kynurenine pathway (KP), overview. The KP metabolises more than 95% of TRP. This pathway has been implicated in numerous diseases, including Huntington's disease, Alzheimer's disease, Parkinson's disease, schizophrenia, acute pancreatitis and cancer. L-kynurenine (L-KYN) can be metabolised by three different enzymes and lies at the key branchpoint of the KP. L-KYN can be metabolised to 3-hydroxy-L-kynurenine (3-HK) by KMO, or it can form kynurenic acid (KYNA), by a transamination reaction catalysed by kynurenine aminotransferase II (KATII), or alternatively it can be converted to anthranilic acid (AA) by kynureninase, which then feeds back into the 3-HK branch of the KP. Since KMO has the tightest binding affinity for L-KYN under normal conditions, the KMO branch has been considered to be the major metabolic route of the KP. KMO activity plays an essential role in maintaining a balance between the neurotoxic and neuroprotective potential of the pathway) [Zhang 2021]; malfunction (mutations at the dimeric interface abolish the enzyme activity) [Mimasu 2021]; analysis of the extended ligand-binding pocket of in meso KMO and its binding mode [Mimasu 2021]; physiological function (kynurenine 3-monooxygenase (KMO) is a mitochondrial protein involved in the eukaryotic tryptophan catabolic pathway and is linked to various diseases) [Mimasu 2021]
Expression in Rattus norvegicus: up-regulated (expression level is upregulated by pro-inflammatory cytokines) [Gonzalez Esquivel 2017]
Localisation in Rattus norvegicus: mitochondrial outer membrane [Okamoto 1967, Nisimoto 1975, Nishimoto 1979, Breton 2000]; mitochondrion [Okamoto 1967, Saito 1957, Nisimoto 1977, Nisimoto 1975, Nishimoto 1979, Heidempergher 1999, Breton 2000, Allegri 2003, Comai 2005]; cytoplasmic vesicle [Chiarugi 2001]; membrane (specifically, KMO is localised to the outer membrane of mitochondria where it associates with the lipid membrane using C-terminal transmembrane domains, which are also crucial for the catalytic activity of KMO) [Zhang 2021]; microsome [Zhang 2021]; mitochondrial outer membrane (KMO has two transmembrane domains, KMO is actually a single-pass transmembrane protein, with the other transmembrane domain lying laterally along the membrane, where it forms part of the ligand-binding pocket. Membrane-bound structure, overview) [Mimasu 2021]
Source tissue in Rattus norvegicus: liver [Okamoto 1967, Saito 1957, Nisimoto 1977, Nisimoto 1975, Nishimoto 1979, Saito 1993, Heidempergher 1999, Breton 2000, Allegri 2003, Ceresoli-Borroni 2007, Smith 2016, Zhang 2021]; brain [Saito 1993, Ceresoli-Borroni 2007, Connor 2008, Smith 2016, Zhang 2021]; kidney [Saito 1993, Rover 1997, Allegri 2003, Smith 2016, Zhang 2021]; brain (neurons and astrocytes) [Chiarugi 2001]; spinal cord [Chiarugi 2001]; kidney (enzyme activity decreases significantly with age) [Comai 2005]; liver (enzyme activity decreases significantly with age) [Comai 2005]; small intestine [Comai 2005]; central nervous system [Connor 2008]; glial cell [Connor 2008]; enzyme expression analysis in untreated and in brain after induction of inflammation, overview [Connor 2008]; brain (lesioned and contralateral striatum) [Amori 2009]; microglia [Gonzalez Esquivel 2017, Zhang 2021]; neuron [Gonzalez Esquivel 2017]; macrophage [Zhang 2021]; enzyme KMO is expressed in microglia and infiltrating macrophages in the brain, and at high levels in the liver, kidneys and placenta in the periphery [Zhang 2021]; placenta [Zhang 2021]
Variants in Rattus norvegicus: D184A (site-directed mutagenesis, the mutation weakens the beta-sheet dimer interface of the enzyme) [Mimasu 2021]; Q187A (site-directed mutagenesis, the mutation weakens the beta-sheet dimer interface of the enzyme) [Mimasu 2021]; R380A (site-directed mutagenesis, the mutation has no effect on kynurenine hydroxylation, suggesting that residue R380 does not play a major role in substrate recognition) [Mimasu 2021]; Y185P (site-directed mutagenesis, the mutation weakens the beta-sheet dimer interface of the enzyme) [Mimasu 2021]
Subunits in Rattus norvegicus: dimer (2 * 160000 in 0.2% Triton-X100, SDS-PAGE) [Nisimoto 1977]; homodimer (the rat KMO monomer consists of three domains: alpha + beta flavin adenine dinucleotide (FAD)-binding domain I, FPMO enzyme-conserved domain II containing six-stranded beta-sheets, and C-terminal domain III, which is predicted to be comprising two transmembrane domains, although the exact topology remains ambiguous. The C-terminal region is comprising only one transmembrane domain, with the other predicted transmembrane helix lying laterally along the membrane, this helix displays hydrophobic residues on the outer side) [Mimasu 2021]
Molecular weight in Rattus norvegicus: 160000 Da (2 * 160000 in 0.2% Triton-X100, SDS-PAGE) [Nisimoto 1977]; 345000 Da (gel filtration) [Nisimoto 1977]; 200000 Da (or more, gel filtration, SDS-PAGE) [Nisimoto 1975]; 55000 Da (SDS-PAGE) [Breton 2000]; 55760 Da (calculated from primary sequence) [Breton 2000]
pH optimum in Rattus norvegicus: 8 [Saito 1957]; 7.5 (fusion protein with glutathione-S-transferase) [Breton 2000]; 7.9 (assay at) [Mimasu 2021]
pH range in Rattus norvegicus: 7-9.3 (about 50% of maximal activity at pH 7 and 9.3) [Saito 1957]; 7-9 (about 50% of maximal activity at pH 7 and 9) [Breton 2000]
Temperature optimum in Rattus norvegicus: 23 °C (assay at) [Saito 1957]; 30 °C (assay at) [Nisimoto 1977]; 25 °C (assay at) [Nishimoto 1979]; 37 °C (assay at) [Mimasu 2021]
Thermal stability in Rattus norvegicus: 100 °C (no enzymatic activity after boiling) [Okamoto 1967]; 37 °C (stable for four hours) [Breton 2000]
Stability in Rattus norvegicus: solubilized enzyme is appreciably stabilized in 0.05 M Tris-acetate buffer, pH 8.1, 1 mM DTT, 0.2 M mannitol, 0.2% Triton X-100, 0.005 mM FAD [Nisimoto 1977]; enzyme is protected against inactivation in the solubilized state by the presence of DTT, Triton X-100, and FAD in 0.1 M Tris-acetate buffer at pH 8.1 [Nisimoto 1975]
Storage in Rattus norvegicus: -80°C stable for 6 months [Breton 2000]
Crystal structure in Rattus norvegicus: purified full-length structure of KMO in its membrane-embedded form complexed with inhibitors 2-(benzyloxy)-5-[5-(4-chloro-3-fluorophenyl)-4-methyl-1H-pyrazol-1-yl]benzoic acid or 4-chloro-2-([5-chloro-2-(5-methoxy-1,3-dihydro-2H-isoindol-2-yl)-1,3-thiazole-4-carbonyl](methyl)amino)-5-fluorobenzoic acid, sitting drop vapour diffusion method, mixing of enzyme in lipidic cubic phase formed by mixing a 9:1 monoolein:cholesterol molten lipid mixture and inhibitors, with reservoir solution containing 0.04 M Tris-Cl, pH 7.0, 0.06 M Bis-Tris, pH 6.5, 0.3-0.51 M lithium sulfate, and 34-45% PEG 400 for 2-(benzyloxy)-5-[5-(4-chloro-3-fluorophenyl)-4-methyl-1H-pyrazol-1-yl]benzoic acid and containing 0.04-0.05 M sodium citrate, pH 6.5, or 0.04 M Bis-Tris pH 6.5, 0.05-0.06 M Tris-Cl, pH 7.0, 0.12-0.43 M lithium sulfate, and 34-46% PEG 400 for 4-chloro-2-([5-chloro-2-(5-methoxy-1,3-dihydro-2H-isoindol-2-yl)-1,3-thiazole-4-carbonyl](methyl)amino)-5-fluorobenzoic acid, in a 2:3 ratio at 17°C for 1-3 days, X-ray diffraction structure determination and analysis at 3.0 A resolution [Mimasu 2021]
Cloning in Rattus norvegicus: fusion protein with glutathione-S-transferase [Breton 2000]; sequence comparisons, recombinant expression of GST-tagged full-length KMO (1-478) from baculovirus vector containing a thrombin cleavage site inserted between GST and the N-terminus of KMO, and a TEV site followed by a FLAG tag at the C-terminus with the Bac-to-Bac Baculovirus system in Spodoptera frugiperda (Sf9) cells. Recombinant enzyme expression in HEK-293 cells [Mimasu 2021]
Purification in Rattus norvegicus: partial [Saito 1957]; homogeneity [Nisimoto 1977, Nisimoto 1975]; affinity chromatography [Nishimoto 1979]; fusion protein with gluthatione-S-transferase [Breton 2000]; recombinant FLAG/GST-tagged full-length KMO (1-478) from Spodoptera frugiperda (Sf9) cells by glutathione affinity chromatography, ultrafiltration, and desalting gel filtration, followed by tag cleavage through thrombin, gel filtration, anti-FLAG affinity imuno-chromatography, and again ultrafiltration and gel filtration [Mimasu 2021]
Application in Rattus norvegicus: drug development (importance of KMO as a drug target in neurological disease, benefits of brain permeable inhibitors in modulating kynurenine pathway metabolites in the central nervous system teeating brain neurological diseases) [Zhang 2021]; medicine (importance of KMO as a drug target in neurological disease, benefits of brain permeable inhibitors in modulating kynurenine pathway metabolites in the central nervous system teeating brain neurological diseases. KMO inhibitors with brain permeability would be predicted to be more efficacious for treating neurodegenerative diseases than peripheral treatment, as inhibition of KMO in the CNS leads to increased neuroprotective KYNA levels as well as decreased levels of neurotoxic metabolites) [Zhang 2021]
Names used in Rattus norvegicus: L-kynurenine,NADPH2:oxygen oxidoreductase (3-hydroxylating) [Allegri 2003]; kynurenine 3-hydroxylase [Ceresoli-Borroni 2007]; KMO [Connor 2008, Amori 2009, Zhang 2021, Mimasu 2021]; kynurenine-3-monooxygenase [Zhang 2021]; NADPH-dependent flavin monooxygenase [Zhang 2021]; Rat-KMO [Mimasu 2021]

Protein in Mus musculus: mouse, strain D57Bl/6J [Saito 1993]; studied in [Allegri 2003, Ceresoli-Borroni 2007, Stephens 2013]; Kmo (Q91WN4) [Tashiro 2017, Erhardt 2017, Zhang 2021, Kimura 2021, Tsuboi 2021, Zheng 2019, Hughes 2022, Zhao 2022]; Kmo (Q91WN4) (strains R6/2, C57BL/6J, and B6/CBA) [Sathyasaikumar 2022]
Reaction and mechanism in Mus musculus: L-kynurenine + NADPH + H+ + O2 = 3-hydroxy-L-kynurenine + NADP+ + H2O (catalytic reaction mechanism, overview) [Hughes 2022]
Natural substrates and products in Mus musculus: L-kynurenine + NADPH + O2 -> 3-hydroxy-L-kynurenine + NADP+ + H2O (enzyme is involved in L-tryptophan catabolism, pathway regulation in comparison to other species, overview) [Allegri 2003]; kynurenine + NADPH + O2 -> 3-hydroxy-kynurenine + NADP+ + H2O (enzyme inhibition in immature rats shifts cerebral kynurenine pathway metabolism toward increased kynurenic acid formation, overview) [Ceresoli-Borroni 2007]; the kynurenine pathway of tryptophan degradation contains three neuroactive metabolites: the neuroinhibitory agent kynurenic acid and, in a competing branch, the free radical generator 3-hydroxykynurenine and the excitotoxin quinolinic acid, newborn mice delivered by UPF 648-treated mothers and immediately exposed to neonatal asphyxia show further enhanced brain kynurenic acid levels, overview [Ceresoli-Borroni 2007]; L-kynurenine + NADPH + H+ + O2 -> 3-hydroxy-L-kynurenine + NADP+ + H2O [Sathyasaikumar 2022, Zhang 2021, Kimura 2021, Tsuboi 2021, Zheng 2019, Hughes 2022, Zhao 2022]
Substrates and products in Mus musculus: L-kynurenine + NADPH + O2 -> 3-hydroxy-L-kynurenine + NADP+ + H2O [Allegri 2003]; kynurenine + NADPH + O2 -> 3-hydroxy-kynurenine + NADP+ + H2O [Ceresoli-Borroni 2007]; L-kynurenine + NADPH + H+ + O2 -> 3-hydroxy-L-kynurenine + NADP+ + H2O [Erhardt 2017]; a coupled assay with glucose 6-phosphate and GAPDH is used [Sathyasaikumar 2022]; following binding of L-KYN to KMO, NADPH acts as an electron donor and reduces FAD, leading to the formation of a L-KYN-FAD-hydroperoxide intermediate. L-KYN is then oxidised, resulting in the release of 3-HK and water [Zhang 2021]
Cofactors in Mus musculus: NADPH [Allegri 2003, Ceresoli-Borroni 2007, Sathyasaikumar 2022, Zhang 2021, Kimura 2021, Tsuboi 2021, Zheng 2019, Hughes 2022, Zhao 2022]; FAD [Sathyasaikumar 2022, Kimura 2021, Tsuboi 2021, Zheng 2019, Hughes 2022, Zhao 2022]; FAD (cofactor flavin adenine dinucleotide (FAD) binds to KMO at a 1:1 ratio) [Zhang 2021]; KMO has an FAD cofactor, utilizes either NADPH or NADH, releases NADP+ /NAD+ after flavin reduction, and has one dinucleotide-binding domain. Rossmann fold simply characterizes a secondary structure with an alternating motif of beta sheets and alpha helices, and is of importance because this domain non-covalently binds the FAD cofactor and also contains the active site of the enzyme for KMO [Hughes 2022]; NADH [Hughes 2022]
Inhibitors (-) in Mus musculus: UPF 648 (in vivo inhibition) [Ceresoli-Borroni 2007]; (6-chloro-5,7-dimethyl-3-oxo-2,3-dihydro-4H-1,4-benzoxazin-4-yl)acetic acid (KMO-inhibitor 1) [Zhang 2021]; 3,4-dimethoxy-N-[4-(3-nitrophenyl)-1,3-thiazol-2-yl]benzene-1-sulfonamide (Ro 61-8048) [Zhang 2021]; ethyl (6-chloro-5,7-dimethyl-3-oxo-2,3-dihydro-4H-1,4-benzoxazin-4-yl)acetate (KMO-inhibitor 1b, in the ligand structure, the carboxylate group of the inhibitor sits close to residues R83/Y97/N368 in the KMO active site. Several interactions between ligand and protein have been identified) [Zhang 2021]; KMO inhibitors with brain permeability would be predicted to be more efficacious for treating neurodegenerative diseases than peripheral treatment, as inhibition of KMO in the CNS leads to increased neuroprotective KYNA levels as well as decreased levels of neurotoxic metabolites. Virtual screening combined with a prodrug strategy are used to develop brain-permeable KMO inhibitors. Prodrugs are considered as one of the most promising technologies for lead compound optimisation to cross the blood-brain barrier. For KMO inhibitors, one of the main challenges to cross the blood-brain barrier is the acidic centre, which mimics the binding of the carboxyl group of L-KYN [Zhang 2021]; (6-chloro-5,7-dimethyl-3-oxo-2,3-dihydro-4H-1,4-benzoxazin-4-yl)acetic acid [Kimura 2021]; 2-(3,4-dichlorobenzoyl)cyclopropane-1-carboxylic acid (PNU-168754) [Kimura 2021]; 3,4-dimethoxy-N-[4-(3-nitrophenyl)-1,3-thiazol-2-yl]benzene-1-sulfonamide (Ro-61-8048) [Kimura 2021]; 3,4-dimethoxy-N-[5-(3-nitrophenyl)-4-[(piperidin-1-yl)methyl]-1,3-thiazol-2-yl]benzene-1-sulfonamide (JM-6) [Kimura 2021]; 3-(5-chloro-6-[(1R)-1-(pyridin-2-yl)ethoxy]-1,2-benzoxazol-3-yl)propanoic acid (GSK-065) [Kimura 2021]; 3-(dimethylamino)-N-(6-[2-(pyrrolidin-1-yl)phenyl]pyridazin-3-yl)benzene-1-sulfonamide [Kimura 2021]; 4-methyl-N-(6-[2-(4-methylpiperazin-1-yl)phenyl]pyridazin-3-yl)benzene-1-sulfonamide [Kimura 2021]; 4-methyl-N-(6-[2-(morpholin-4-yl)phenyl]pyridazin-3-yl)benzene-1-sulfonamide [Kimura 2021]; 4-methyl-N-(6-[2-(piperidin-1-yl)phenyl]pyridazin-3-yl)benzene-1-sulfonamide [Kimura 2021]; 4-methyl-N-(6-[2-(pyrrolidin-1-yl)phenyl]pyridazin-3-yl)benzene-1-sulfonamide [Kimura 2021]; 4-methyl-N-[6-(1-methyl-1H-indol-7-yl)pyridazin-3-yl]benzene-1-sulfonamide [Kimura 2021]; 4-methyl-N-[6-(1-methyl-2,3-dihydro-1H-indol-7-yl)pyridazin-3-yl]benzene-1-sulfonamide [Kimura 2021]; 4-methyl-N-[6-(quinolin-8-yl)pyridazin-3-yl]benzene-1-sulfonamide [Kimura 2021]
Inhibitors (-) in Mus musculus: 6-[4-chloro-3-(cyclopropyloxy)phenyl]pyrimidine-4-carboxylic acid (CHDI-340246) [Kimura 2021]; CHDI-340246 [Kimura 2021]; synthesis and evaluation of enzyme inhibitors [Kimura 2021]; N-(6-[2-(dimethylamino)phenyl]pyridazin-3-yl)-4-methylbenzene-1-sulfonamide [Kimura 2021]; N-(6-[3-(dimethylamino)phenyl]pyridazin-3-yl)-4-methylbenzene-1-sulfonamide [Kimura 2021]; N-(6-[4-(dimethylamino)phenyl]pyridazin-3-yl)-4-methylbenzene-1-sulfonamide [Kimura 2021]; N-[6-(2-ethylphenyl)pyridazin-3-yl]-4-methylbenzene-1-sulfonamide [Kimura 2021]; N-[6-(2-methoxyphenyl)pyridazin-3-yl]-4-methylbenzene-1-sulfonamide [Kimura 2021]; N-[6-(3-chlorophenyl)pyridazin-3-yl]-2-(dimethylamino)benzene-1-sulfonamide [Kimura 2021]; N-[6-(3-chlorophenyl)pyridazin-3-yl]-3-(dimethylamino)benzene-1-sulfonamide [Kimura 2021]; N-[6-(3-chlorophenyl)pyridazin-3-yl]-3-methylbenzene-1-sulfonamide [Kimura 2021]; N-[6-(3-chlorophenyl)pyridazin-3-yl]-4-(dimethylamino)benzene-1-sulfonamide [Kimura 2021]; N-[6-(3-chlorophenyl)pyridazin-3-yl]pyridine-2-sulfonamide [Kimura 2021]; N-[6-(3-chlorophenyl)pyridazin-3-yl]pyridine-3-sulfonamide [Kimura 2021]; N-[6-(isoquinolin-8-yl)pyridazin-3-yl]-4-methylbenzene-1-sulfonamide [Kimura 2021]; pyridazine derivatives as KMO inhibitors, structure-activity relationship, overview [Tsuboi 2021]; N-(6-(5-fluoro-2-(piperidin-1-yl)phenyl)pyridazin-3-yl)-1-(tetrahydro-2H-pyran-4-yl)methanesulfonamide (a brain-permeable and metabolically stable kynurenine monooxygenase inhibitor. The compound exhibits high brain permeability and a long-lasting pharmacokinetics profile in monkeys, and neuroprotective kynurenic acid is increased by a single administration of the inhibitor in R6/2 mouse brain) [Tsuboi 2021]
IC50 in Mus musculus: 0.0000005 mM for 6-[4-chloro-3-(cyclopropyloxy)phenyl]pyrimidine-4-carboxylic acid (pH and temperature not specified in the publication) [Kimura 2021]; 0.0000014 mM for 4-methyl-N-(6-[2-(piperidin-1-yl)phenyl]pyridazin-3-yl)benzene-1-sulfonamide (brain enzyme, pH and temperature not specified in the publication) [Kimura 2021]; 0.0000023 mM for 3-(5-chloro-6-[(1R)-1-(pyridin-2-yl)ethoxy]-1,2-benzoxazol-3-yl)propanoic acid (pH and temperature not specified in the publication) [Kimura 2021]; 0.0000026 mM for (6-chloro-5,7-dimethyl-3-oxo-2,3-dihydro-4H-1,4-benzoxazin-4-yl)acetic acid (brain enzyme, pH and temperature not specified in the publication) [Kimura 2021]; 0.0000027 mM for 4-methyl-N-(6-[2-(pyrrolidin-1-yl)phenyl]pyridazin-3-yl)benzene-1-sulfonamide (brain enzyme, pH and temperature not specified in the publication) [Kimura 2021]; 0.0000033 mM for 3-(dimethylamino)-N-(6-[2-(pyrrolidin-1-yl)phenyl]pyridazin-3-yl)benzene-1-sulfonamide (brain enzyme, pH and temperature not specified in the publication) [Kimura 2021]; 0.0000039 mM for 4-methyl-N-(6-[2-(morpholin-4-yl)phenyl]pyridazin-3-yl)benzene-1-sulfonamide (brain enzyme, pH and temperature not specified in the publication) [Kimura 2021]; 0.0000045 mM for N-(6-[2-(dimethylamino)phenyl]pyridazin-3-yl)-4-methylbenzene-1-sulfonamide (brain enzyme, pH and temperature not specified in the publication) [Kimura 2021]; 0.0000087 mM for 4-methyl-N-[6-(quinolin-8-yl)pyridazin-3-yl]benzene-1-sulfonamide (brain enzyme, pH and temperature not specified in the publication) [Kimura 2021]; 0.0000169 mM for 4-methyl-N-[6-(1-methyl-2,3-dihydro-1H-indol-7-yl)pyridazin-3-yl]benzene-1-sulfonamide (brain enzyme, pH and temperature not specified in the publication) [Kimura 2021]; 0.0000291 mM for 4-methyl-N-[6-(1-methyl-1H-indol-7-yl)pyridazin-3-yl]benzene-1-sulfonamide (brain enzyme, pH and temperature not specified in the publication) [Kimura 2021]; 0.0000292 mM for N-[6-(2-ethylphenyl)pyridazin-3-yl]-4-methylbenzene-1-sulfonamide (brain enzyme, pH and temperature not specified in the publication) [Kimura 2021]; 0.0000317 mM for N-[6-(3-chlorophenyl)pyridazin-3-yl]-3-(dimethylamino)benzene-1-sulfonamide (brain enzyme, pH and temperature not specified in the publication) [Kimura 2021]; 0.000034 mM for 3,4-dimethoxy-N-[4-(3-nitrophenyl)-1,3-thiazol-2-yl]benzene-1-sulfonamide (pH and temperature not specified in the publication) [Kimura 2021]; 0.0000365 mM for N-[6-(2-methoxyphenyl)pyridazin-3-yl]-4-methylbenzene-1-sulfonamide (brain enzyme, pH and temperature not specified in the publication) [Kimura 2021]
IC50 in Mus musculus: 0.00004 mM for 2-(3,4-dichlorobenzoyl)cyclopropane-1-carboxylic acid (pH and temperature not specified in the publication) [Kimura 2021]; 0.0000472 mM for N-[6-(isoquinolin-8-yl)pyridazin-3-yl]-4-methylbenzene-1-sulfonamide (brain enzyme, pH and temperature not specified in the publication) [Kimura 2021]; 0.0000825 mM for N-(6-[3-(dimethylamino)phenyl]pyridazin-3-yl)-4-methylbenzene-1-sulfonamide (brain enzyme, pH and temperature not specified in the publication) [Kimura 2021]; 0.0001 mM for 4-methyl-N-(6-[2-(4-methylpiperazin-1-yl)phenyl]pyridazin-3-yl)benzene-1-sulfonamide (brain enzyme, pH and temperature not specified in the publication) [Kimura 2021]; 0.000101 mM for N-[6-(3-chlorophenyl)pyridazin-3-yl]-3-methylbenzene-1-sulfonamide (brain enzyme, pH and temperature not specified in the publication) [Kimura 2021]; 0.000118 mM for N-[6-(3-chlorophenyl)pyridazin-3-yl]-2-(dimethylamino)benzene-1-sulfonamide (brain enzyme, pH and temperature not specified in the publication) [Kimura 2021]; 0.000402 mM for N-[6-(3-chlorophenyl)pyridazin-3-yl]-4-(dimethylamino)benzene-1-sulfonamide (brain enzyme, pH and temperature not specified in the publication) [Kimura 2021]; 0.000546 mM for N-(6-[4-(dimethylamino)phenyl]pyridazin-3-yl)-4-methylbenzene-1-sulfonamide (brain enzyme, pH and temperature not specified in the publication) [Kimura 2021]; 0.02 mM for 3,4-dimethoxy-N-[5-(3-nitrophenyl)-4-[(piperidin-1-yl)methyl]-1,3-thiazol-2-yl]benzene-1-sulfonamide (pH and temperature not specified in the publication) [Kimura 2021]
Specific activity in Mus musculus: 0.0025 µmol/min/mg (liver) [Allegri 2003]; 0.004 µmol/min/mg (kidney) [Allegri 2003]
Function in Mus musculus: physiological function (T helper 17 cells preferentially express kynurenine 3-monooxygenase. Enzyme inhibition, either with a specific inhibitor or via siRNA-mediated silencing, markedly increases IL-17 productionin vitro, whereas IFN-gamma production by T helper 1 cells is unaffected. Inhibition of kynurenine 3-monooxygenase significantly exacerbates disease in a Th17-driven model of autoimmune gastritis) [Stephens 2013]; drug target (contents of L-tryptophan and monoamines and their metabolites are measured in the serum and hippocampus of kynurenine 3-monooxygenase KO mice. It is investigated whether antidepressants improve the depressive-like behaviors in kynurenine 3-monooxygenase KO mice. KO mice show antidepressants-responsive depressive-like behaviors and monoaminergic dysfunctions via abnormality of kynurenine metabolism with good validities as model for major depressive disorder) [Tashiro 2017]; malfunction (contents of L-tryptophan and monoamines and their metabolites are measured in the serum and hippocampus of kynurenine 3-monooxygenase KO mice. It is investigated whether antidepressants improve the depressive-like behaviors in kynurenine 3-monooxygenase KO mice. A deficiency in kynurenine 3-monooxygenase appears to be implicated in antidepressant-responsive depression-like behaviors. In the kynurenine 3-monooxygenase KO mice, there are abnormal kynurenine pathway metabolites and monoamines. The abnormal monoamines in addition to the abnormal kynurenine pathway metabolites may play an important role in the pathophysiology of major depressive disorder) [Tashiro 2017]; metabolism (pivotal enzyme in kynurenine pathway) [Tashiro 2017]; malfunction (adaptiveand possibly regulatory-changes in mice with a targeted deletion of kynurenine 3-monooxygenase (Kmo-/-) are investigated kynurenine 3-monooxygenase-deficient mice are characterized using six behavioral assays relevant for the study of schizophrenia. Elimination of kynurenine 3-monooxygenase in mice is associated with multiple gene and functional alterations that appear to duplicate aspects of the psychopathology of several neuropsychiatric disorder) [Erhardt 2017]; physiological function (adaptive-and possibly regulatory-changes in mice with a targeted deletion of kynurenine 3-monooxygenase (Kmo-/-) are investigated kynurenine 3-monooxygenase-deficient mice are characterized using six behavioral assays relevant for the study of schizophrenia. Elimination of kynurenine 3-monooxygenase in mice is associated with multiple gene and functional alterations that appear to duplicate aspects of the psychopathology of several neuropsychiatric disorder) [Erhardt 2017]

References:
[Okamoto 1967] Okamoto, H.; Hayaishi, O. Flavin adenine dinucleotide requirement for kynurenine hydroxylase of rat liver mitochondria (1967), Biochem. Biophys. Res. Commun., 29, 394-399.
[Saito 1957] Saito, Y.; Hayaishi, O.; Rothenberg, S. Studies on oxygenases: Enzymatic formation of 3-hydroxy-L-kynurenine from L-kynurenine (1957), J. Biol. Chem., 229, 921-934.
[Nisimoto 1977] Nisimoto, Y.; Takeuchi, F.; Shibata, Y. Molecular properties of L-kynurenine 3-hydroxylase from rat liver mitochondria (1977), J. Biochem., 81, 1413-1425.
[Nisimoto 1975] Nisimoto, Y.; Takeuchi, F.; Shibata, Y. Isolation of L-kynurenine 3-hydroxylase from the mitochondrial outer membrane of rat liver (1975), J. Biochem., 78, 573-581.
[Nishimoto 1979] Nishimoto, Y.; Takeuchi, F.; Shibata, Y. Purification of L-kynurenine 3-hydroxylase by affinity chromatography (1979), J. Chromatogr., 169, 357-364.
[Saito 1993] Saito, K.; Quearry, B.J.; Saito, M.; Nowak, T.S.Jr.; Markey S.P.; Heyes, M.P. Kynurenine 3-hydroxylase in brain: species activity differences and effect of gerbil cerebral ischemia (1993), Arch. Biochem. Biophys., 307, 104-109.
[Rover 1997] Rover, S.; Cesura, A.M.; Huguenin, P.; Kettler, R.; Szente, A. Synthesis and biochemical evaluation of N-(4-phenylthiazol-2-yl)benzenesulfonamides as high-affinity inhibitors of kynurenine 3-hydroxylase (1997), J. Med. Chem., 40, 4378-4385.
[Heidempergher 1999] Heidempergher, F.; Pevarello, P.; Pillan, A.; Pinciroli, V.; Torre, A.D.; Speciale, C.; Marconi, M.; Cini, M.; Toma, S.; Greco, F.; Varasi, M. Pyrrolo[3,2-c]quinoline derivates: a new class of kynurenine-3-hydroxylase inhibitors (1999), Farmaco, 54, 152-160.
[Breton 2000] Breton, J.; Avanzi, N.; Magagnin, S.; Covini, N.; Magistrelli, G.; Cozzi, L.; Isacchi, A. Functional characterization and mechanism of action of recombinant human kynurenine 3-hydroxylase (2000), Eur. J. Biochem., 267, 1092-1099.
[Chiarugi 2001] Chiarugi, A.; Cozzi, A.; Massacesik L.; Moroni, F. Kynurenine 3-momo-oxygenase activity and neurotoxic kynurenine metabolites increase in the spinal cord of rats with experimental allergic encephalomyelitis (2001), Neuroscience, 102, 687-695.
[Allegri 2003] Allegri, G.; Bertazzo, A.; Biasiolo, M.; Costa, C.V.; Ragazzi, E. Kynurenine pathway enzymes in different species of animals (2003), Adv. Exp. Med. Biol., 527, 455-463.
[Comai 2005] Comai, S.; Costa, C.V.; Ragazzi, E.; Bertazzo, A.; Allegri, G. The effect of age on the enzyme activities of tryptophan metabolism along the kynurenine pathway in rats (2005), Clin. Chim. Acta, 360, 67-80.
[Ceresoli-Borroni 2007] Ceresoli-Borroni, G.; Guidetti, P.; Amori, L.; Pellicciari, R.; Schwarcz, R. Perinatal kynurenine 3-hydroxylase inhibition in rodents: pathophysiological implications (2007), J. Neurosci. Res., 85, 845-854.
[Connor 2008] Connor, T.J.; Starr, N.; OSullivan, J.B.; Harkin, A. Induction of indolamine 2,3-dioxygenase and kynurenine 3-monooxygenase in rat brain following a systemic inflammatory challenge: a role for IFN-gamma? (2008), Neurosci. Lett., 441, 29-34.
[Amori 2009] Amori, L.; Guidetti, P.; Pellicciari, R.; Kajii, Y.; Schwarcz, R. On the relationship between the two branches of the kynurenine pathway in the rat brain in vivo (2009), J. Neurochem., 109, 316-325.
[Stephens 2013] Stephens, G.L.; Wang, Q.; Swerdlow, B.; Bhat, G.; Kolbeck, R.; Fung, M. Kynurenine 3-monooxygenase mediates inhibition of Th17 differentiation via catabolism of endogenous aryl hydrocarbon receptor ligands (2013), Eur. J. Immunol., 43, 1727-1734.
[Tashiro 2017] Tashiro, T.; Murakami, Y.; Mouri, A.; Imamura, Y.; Nabeshima, T.; Yamamoto, Y.; Saito, K. Kynurenine 3-monooxygenase is implicated in antidepressants-responsive depressive-like behaviors and monoaminergic dysfunctions (2017), Behav. Brain Res., 317, 279-285 .
[Erhardt 2017] Erhardt, S.; Pocivavsek, A.; Repici, M.; Liu, X.C.; Imbeault, S.; Maddison, D.C.; Thomas, M.A.R.; Smalley, J.L.; Larsson, M.K.; Muchowski, P.J.; Giorgini, F.; Schwarcz, R. Adaptive and behavioral changes in kynurenine 3-monooxygenase knockout mice relevance to psychotic disorders (2017), Biol. Psychiatry, 82, 756-765 .
[Smith 2016] Smith, J.R.; Jamie, J.F.; Guillemin, G.J. Kynurenine-3-monooxygenase a review of structure, mechanism, and inhibitors (2016), Drug Discov. Today, 21, 315-324 .
[Gonzalez Esquivel 2017] Gonzalez Esquivel, D.; Ramirez-Ortega, D.; Pineda, B.; Castro, N.; Rios, C.; Perez de la Cruz, V. Kynurenine pathway metabolites and enzymes involved in redox reactions (2017), Neuropharmacology, 112, 331-345 .
[Sathyasaikumar 2022] Sathyasaikumar, K.V.; Perez de la Cruz, V.; Pineda, B.; Vazquez Cervantes, G.I.; Ramirez Ortega, D.; Donley, D.W.; Severson, P.L.; West, B.L.; Giorgini, F.; Fox, J.H.; Schwarcz, R. Cellular localization of kynurenine 3-monooxygenase in the brain challenging the dogma (2022), Antioxidants (Basel), 11, 0000 .
[Zhang 2021] Zhang, S.; Collier, M.E.W.; Heyes, D.J.; Giorgini, F.; Scrutton, N.S. Advantages of brain penetrating inhibitors of kynurenine-3-monooxygenase for treatment of neurodegenerative diseases (2021), Arch. Biochem. Biophys., 697, 108702 .
[Kimura 2021] Kimura, H.; Suda, H.; Kassai, M.; Endo, M.; Deai, Y.; Yahata, M.; Miyajima, M.; Isobe, Y. N-(6-phenylpyridazin-3-yl)benzenesulfonamides as highly potent, brain-permeable, and orally active kynurenine monooxygenase inhibitors (2021), Bioorg. Med. Chem. Lett., 33, 127753 .
[Tsuboi 2021] Tsuboi, K.; Kimura, H.; Nakatsuji, Y.; Kassai, M.; Deai, Y.; Isobe, Y. Discovery of N-(6-(5-fluoro-2-(piperidin-1-yl)phenyl)pyridazin-3-yl)-1-(tetrahydro-2H-pyran-4-yl)methanesulfonamide as a brain-permeable and metabolically stable kynurenine monooxygenase inhibitor (2021), Bioorg. Med. Chem. Lett., 44, 128115 .
[Mimasu 2021] Mimasu, S.; Yamagishi, H.; Kubo, S.; Kiyohara, M.; Matsuda, T.; Yahata, T.; Thomson, H.A.; Hupp, C.D.; Liu, J.; Okuda, T.; Kakefuda, K. Full-length in meso structure and mechanism of rat kynurenine 3-monooxygenase inhibition (2021), Commun. Biol., 4, 159 .
[Zheng 2019] Zheng, X.; Zhang, A.; Binnie, M.; McGuire, K.; Webster, S.P.; Hughes, J.; Howie, S.E.M.; Mole, D.J. Kynurenine 3-monooxygenase is a critical regulator of renal ischemia-reperfusion injury (2019), Exp. Mol. Med., 51, 1-14 .
[Hughes 2022] Hughes, T.D.; Guener, O.F.; Iradukunda, E.C.; Phillips, R.S.; Bowen, J.P. The kynurenine pathway and kynurenine 3-monooxygenase inhibitors (2022), Molecules, 27, 273 .
[Zhao 2022] Zhao, J.; Chen, J.; Wang, C.; Liu, Y.; Li, M.; Li, Y.; Li, R.; Han, Z.; Wang, J.; Chen, L.; Shu, Y.; Cheng, G.; Sun, C. Kynurenine-3-monooxygenase (KMO) broadly inhibits viral infections via triggering NMDAR/Ca2+ influx and CaMKII/IRF3-mediated IFN-beta production (2022), PLoS Pathog., 18, e1010366 .